Pathway figure: Summary scheme of the obtained data
Paper: Elucidating the impact of Hypericum alpestre extract and L-NAME on the PI3K/Akt signaling pathway in A549 lung adenocarcinoma and MDA-MB-231 triple-negative breast cancer cells. Hayarpi Javrushyan, et al. PLoS One. 2025;20(4). PMC11967956, F7
Automatic matches of the figure's words to Homo sapiens gene names (unchecked): VEGFA, HLA-DRB1, MTOR

Caption: In silico analysis of phytochemicals from the herbal plant H. alpestre, identified using LC-HRMS/MS, highlighted Chrysoeriol glucuronide and Pseudohypericin as the most active compounds. Experimental validation using WB, ELISA, and chromatin staining demonstrated that the combined treatment with the plant extract and the L-arginine metabolic pathway inhibitor L-NAME effectively inhibited the PI3K/Akt signaling pathway. This inhibition resulted in upregulated expression of P53 and Caspase-3. PI3K: Phosphoinositide 3-kinase; Akt: Protein Kinase B; TNFa: Tumor Necrosis Factor-alpha; VEGFa: Vascular Endothelial Growth Factor-alpha; TNFR: Tumor Necrosis Factor Receptor; VEGFR: Vascular Endothelial Growth Factor Receptor; L-NAME: Nω-Nitro-L-arginine methyl ester (an inhibitor of nitric oxide synthase); mTOR: Mammalian Target of Rapamycin; P53: Tumor Suppressor Protein 53; MMP-2: Matrix Metalloproteinase-2; COX-2: Cyclooxygenase-2; LC-HRMS/MS: Liquid Chromatography-High-Resolution Mass Spectrometry
